N-Hydroxy-L-phenylalanine (cpd20960) in ModelSEED biochemistry

formula C9H10NO3, charge -1, mass 181.0; SMILES O=C([O-])[C@H](Cc1ccccc1)NO; InChIKey VTPJSQTVPKSYCB-QMMMGPOBSA-M

Synonyms: 2-(Hydroxyamino)-3-phenylpropanoate; N-hydroxy-L-phenylalaninate

KEGG C19712; MetaCyc CPD-13029; ChEBI 58726

Formed in:
- NADPH + O2 + L-Phenylalanine => H2O + NADP + N-Hydroxy-L-phenylalanine (rxn16423, EC 1.14.13.124)
- O2 + L-Phenylalanine + Reduced flavin <=> H2O + 2 H+ + Flavin + N-Hydroxy-L-phenylalanine (rxn43930)
- O2 + L-Phenylalanine + reduced [NADPH--hemoprotein reductase] <=> H2O + 2 H+ + N-Hydroxy-L-phenylalanine + oxidized [NADPH--hemoprotein reductase] (rxn49660)
Consumed in:
- NADPH + O2 + H+ + N-Hydroxy-L-phenylalanine => H2O + NADP + N,N-Dihydroxy-L-phenylalanine (rxn16424, EC 1.14.13.124)
- O2 + N-Hydroxy-L-phenylalanine + Reduced flavin <=> H2O + H+ + Flavin + N,N-Dihydroxy-L-phenylalanine (rxn40967)
- O2 + N-Hydroxy-L-phenylalanine + reduced [NADPH--hemoprotein reductase] <=> H2O + H+ + N,N-Dihydroxy-L-phenylalanine + oxidized [NADPH--hemoprotein reductase] (rxn49661)